Thermodynamics of the reactions of sulfate adenylyltransferase and inorganic pyrophosphatase (EC 2.7.7.4&3.6.1.1), NIST TECRDB

ATP(aq) + sulfate(aq) + H2O(l) = 2 orthophosphate(aq) + adenosine 5'-phosphosulfate(aq)
  Wilson L.G.; Bandurski R.S.; J. Biol. Chem.; 233 975 (1958). Method: chemical analysis and radioactivity. Buffer: Tris (0.02 mol dm-3) + HCl.
  - K' 6E-07, T 303.15 K, pH 7.5, rating C
ATP(aq) + sulfate(aq) + H2O(l) = adenylyl sulfate(aq) + 2 orthophosphate(aq)
  Wilson L.G.; Bandurski R.S.; J. Biol. Chem.; 233 975 (1958). Method: chemical analysis and radioactivity. Buffer: Tris (0.02 mol dm-3) + HCl.
  - K' 6E-07, T 303.15 K, pH 7.5, rating C